Organism: Mus musculus

Ligands in cell-cell communication lists:
Chga (Chromogranin-A): listed by Ding 2016
Kng1 (Kininogen-1): listed by Ding 2016

Receptor: Plg
Protein name: Plasminogen